CellML model, repository ModelEngineering/ExplorerSB: A novel computational model of the human ventricular action potential and Ca transient

Publication: PMID 19835882

This CellML model is part of a CellML 1.1 model, this segment contain the 'pace4' stimulus protocol. The units are consistent throughout and it runs in OpenCell to recreate the published results.
ABSTRACT: We have developed a detailed mathematical model for Ca handling and ionic currents in the human ventricular myocyte. Our aims were to: (1) simulate basic excitation-contraction coupling phenomena; (2) use realistic repolarizing K current densities; (3) reach steady-state. The model relies on the framework of the rabbit myocyte model previously developed by our group, with subsarcolemmal and junctional compartments where ion channels sense higher [Ca] vs. bulk cytosol. Ion channels and transporters have been modeled on the basis of the most recent experimental data from human ventricular myocytes. Rapidly and slowly inactivating components of I(to) have been formulated to differentiate between endocardial and epicardial myocytes. Transmural gradients of Ca handling proteins and Na pump were also simulated. The model has been validated against a wide set of experimental data including action potential duration (APD) adaptation and restitution, frequency-dependent increase in Ca transient peak and [Na](i). Interestingly, Na accumulation at fast heart rate is a major determinant of APD shortening, via outward shifts in Na pump and Na-Ca exchange currents. We investigated the effects of blocking K currents on APD and repolarization reserve: I(Ks) block does not affect the former and slightly reduces the latter; I(K1) blockade modestly increases APD and more strongly reduces repolarization reserve; I(Kr) blockers significantly prolong APD, an effect exacerbated as pacing frequency is decreased, in good agreement with experimental results in human myocytes. We conclude that this model provides a useful framework to explore excitation-contraction coupling mechanisms and repolarization abnormalities at the single myocyte level.
The original paper reference is cited below:
A novel computational model of the human ventricular action potential and Ca transient, Eleonora Grandi, Francesco S. Pasqualini, Donald M. Bers, 2010, Journal of Molecular and Cellular Cardiology, volume 48, 112-121. PubMed ID: 19835882

Component Protocol
  I_app = {10 if time > 1000 and time < 2000 and rem(time + 900, 25) <= 5; 10 if time > 2000 and rem(time + 900, 250) <= 5; otherwise 0}